EC 1.4.3.16: L-aspartate oxidase (BRENDA) (part 2 of 2)

pH optimum:
- 10; Sulfurisphaera tokodaii [Bifulco 2013]
- 7.4; Pseudomonas putida [Leese 2013]
- 8; Thermococcus litoralis [Washio 2018]
- 8 (around pH 8.0); Sulfurisphaera tokodaii [Sakuraba 2008]
- 8 (assay at); Escherichia coli, Bacillus subtilis [Flachmann 1988, Marinoni 2008, Tedeschi 2010]
- 8.6; Pyrococcus horikoshii [Sakuraba 2002]

pH range:
- 6-8 (about 40% activity at pH 6.0, about 50% activity at pH 8.0); Pseudomonas putida [Leese 2013]
- 6-9; Thermococcus litoralis [Washio 2018]
- 8.8-12 (pH 8.8: about 50% of maximal activity, pH 12.0: about 70% of maximal activity); Sulfurisphaera tokodaii [Bifulco 2013]

Temperature optimum:
- 25 °C (assay at); Bacillus subtilis, Escherichia coli [Marinoni 2008, Tedeschi 2010]
- 37 °C (assay at); Sulfurisphaera tokodaii [Bifulco 2013]
- 40 °C (at pH 8.0); Escherichia coli [Seifert 1990]
- 55; Arabidopsis thaliana [Hao 2018]
- 60-80 °C; Sulfurisphaera tokodaii [Bifulco 2013]
- 70 °C; Sulfurisphaera tokodaii [Armenia 2017]
- 70 °C (activity increases with temperature up to 70°C); Thermococcus litoralis [Washio 2018]
- 90 °C; Pyrococcus horikoshii [Sakuraba 2002]

Temperature range:
- 40-95 °C (40°C: about 50% of maximal activity, 95°C: about 60% of maximal activity); Sulfurisphaera tokodaii [Bifulco 2013]

pH stability:
- 3.7-10.3 (when heated at 50 °C for 30 min, the enzyme does not lose activity at pH values from 3.7 to 10.3); Sulfurisphaera tokodaii [Sakuraba 2008]
- 5-10.5 (highly stable between pH 5.0 and 10.5); Thermococcus litoralis [Washio 2018]
- 7-10 (60 min, stable); Sulfurisphaera tokodaii [Bifulco 2013]
- 7-10 (no significant change in activity is observed up to 400 min of incubation at pH 7.5. More than 70% of the initial activity is recovered after 60 min at 37°C. Below pH 8.0 and above pH 10.0, a significant time-dependent inactivation is apparent); Sulfurisphaera tokodaii [Bifulco 2013]
- 8-11 (when compared to the free enzyme form, the immobilized enzyme shows a full stability at pH values 9.0-11.0 after 60 min of incubation, while for the free enzyme the stability strongly decreases at pH above 8.0); Sulfurisphaera tokodaii [Armenia 2017]

Thermal stability:
- 37 °C (more than 70% of the initial activity is recovered after 60 min at 37°C); Sulfurisphaera tokodaii [Bifulco 2013]
- 40-50 °C (the enzyme is stable for 60 min at up to 40°C, but rapid losses in activity are observed at 50°C after 5 min); Pseudomonas putida [Leese 2013]
- 80 °C (1 h, stable); Thermococcus litoralis [Washio 2018]
- 80 °C (stable up to); Sulfurisphaera tokodaii [Bifulco 2013]
- 80 °C (the enzyme is fully stable up to 80°C (400 min). When the temperature is increased to above 85°C, a sharp decrease in enzyme stability is apparent and the activity is lost in about 100 min at 100°C); Sulfurisphaera tokodaii [Bifulco 2013]
- 80 °C (the enzyme retains more than 90% of its activity when heated for 10 min at 80°C, the enzyme retains 70% of its activity after incubation for 1 h at 80°C); Sulfurisphaera tokodaii [Sakuraba 2008]
- 83 °C (Tm-value determinedv by fluoresecence at 340 nm); Sulfurisphaera tokodaii [Bifulco 2013]
- 85 °C (half-life time: 46 min. 1 h, approximately, 70% of its initial activity remains); Thermococcus litoralis [Washio 2018]
- 86 °C (Tm-value determinedv by fluoresecence at 525 nm); Sulfurisphaera tokodaii [Bifulco 2013]
- 90 °C (half-life time: 170 min); Thermococcus litoralis [Washio 2018]

Stability:
- after 96 h of incubation, 82% of the initial enzymatic activity is maintained in the presence of 1 or 10 mM H2O2 vs. 86% in the absence of hydrogen; Sulfurisphaera tokodaii [D'Arrigo 2015]
- stable at 4°C for at least 2 months without loss of activity; Pyrococcus horikoshii [Sakuraba 2002]
- urea, 7 M, denaturation; Escherichia coli [Seifert 1990]

Storage:
- 4°, purified enzyme at pH 7.5, several months, nploss of activity; Sulfurisphaera tokodaii [Bifulco 2013]
- 4°C, 96 h, the specific activity of the purified enzyme does not change during the storage period; Thermococcus litoralis [Washio 2018]
- 4°C, pH 7.5, in the dark, stable for months; Sulfurisphaera tokodaii [Bifulco 2013]

Crystal structure:
- Laspo R386L; Escherichia coli [Bossi 2002]
- sitting drop vapour diffusion method with 23% (w/v) polyethylene glycol 8000, 0.2 M MgCl2 and 0.1 M Tris/HCl buffer (pH 8.6); Sulfurisphaera tokodaii [Sakuraba 2008]

Cloning:
- expressed in Escherichia coli; Bacillus subtilis, Sulfurisphaera tokodaii [Marinoni 2008, D'Arrigo 2015, Armenia 2017]
- expressed in Escherichia coli BL21(DE3) cells; Sulfurisphaera tokodaii [Bifulco 2013]
- expressed in Escherichia coli BL21-Gold (DE3) cells; Pseudomonas putida [Leese 2013]
- expressed in Escherichia coli mutants deficient in AO, transformation of the heterozygous plants with a vector that constitutively expresses the wild-type AO protein fused to GFP at the C terminus; Arabidopsis thaliana [Katoh 2006]
- expressed in Escherichia coli strain BL21(DE3) codon plus RIL; Sulfurisphaera tokodaii [Sakuraba 2008]
- expression in Escherichia coli; Arabidopsis thaliana [Hao 2018]
- expression in Escherichia coli BL21 (DE3); Thermococcus litoralis [Washio 2018]
- expression in Escherichia coli BL21(DE3); Escherichia coli [BRENDA reference 764137]
- expression in Escherichia coli in the active form as holoenzyme; Sulfurisphaera tokodaii [Bifulco 2013]
- expression of wild-type and mutant enzymes in Escherichia coli strain BL21(DE3); Escherichia coli [Tedeschi 2010]

Purification:
- ammonium sulfate precipitation and Butyl Toyopearl column chromatography; Sulfurisphaera tokodaii [Sakuraba 2008]
- HiTrap nickel chelating affinity column chromatography, and Superdex 200 gel filtration; Sulfurisphaera tokodaii [Bifulco 2013]
- HiTrap nickel chelating column chromatography and Superdex 75 gel filtration; Pseudomonas putida [Leese 2013]
- overexpression in Escherichia coli; Escherichia coli, Pyrococcus horikoshii [Tedeschi 1996, Tedeschi 2001, Mortarino 1996, Sakuraba 2002]
- using NH4SO4 precipitation and using a DEAE-sepharose column; Bacillus subtilis [Marinoni 2008]

Application:
- is essential for plant growth and development; Arabidopsis thaliana [Katoh 2006]
- biotechnology (StLASPO represents an appropriate biocatalyst for the resolution of racemic solutions of D,L-aspartate and a well-suited protein scaffold to evolve a L-amino acid oxidase activity by protein engineering); Sulfurisphaera tokodaii [Bifulco 2013]
- synthesis (improvement of quinolinate production by assembling quinolinate synthase (NadA) and L-aspartate oxidase (NadB) as an enzyme complex); Sulfurisphaera tokodaii [Zhu 2021]

Names used:
- LASPO belongs to the succinate dehydrogenase/fumarate reductase family; Escherichia coli [Tedeschi 2010]
- AO; Arabidopsis thaliana [Katoh 2006]
- At5g14760; Arabidopsis thaliana [Hao 2018]
- FIN4; Arabidopsis thaliana [Macho 2012]
- L-Asp oxidase; Arabidopsis thaliana [Katoh 2006]
- L-aspartate oxidase; Bacillus subtilis, Escherichia coli [Marinoni 2008, BRENDA reference 764137]
- LAO; Sulfurisphaera tokodaii [Sakuraba 2008]
- LASPO; Escherichia coli, Sulfurisphaera tokodaii, Pseudomonas putida, Arabidopsis thaliana [Tedeschi 2010, Bifulco 2013, Leese 2013, D'Arrigo 2015, Armenia 2017, Hao 2018]
- nadB; Bacillus subtilis, Escherichia coli, Sulfurisphaera tokodaii [Marinoni 2008, BRENDA reference 764137, Zhu 2021]
- StLASPO; Sulfurisphaera tokodaii [Bifulco 2013]
- Tl-LASPO; Thermococcus litoralis [Washio 2018]

KM (mM):
- 0.79 L-aspartate pH 8.0, 20°C; Arabidopsis thaliana [Hao 2018]

Temperature Range [°C]:
- 40 65 40°C: about 55% of maximal activity, 65°C: about 40% of maximal activity; Arabidopsis thaliana [Hao 2018]

kcat (1/s):
- 0.25 L-aspartate pH 8.0, 20°C; Arabidopsis thaliana [Hao 2018]

pH Optimum:
- 8; Arabidopsis thaliana [Hao 2018]

pH Range:
- 7 12 pH 7.0: about 55% of maximal activity, pH 12.0: about 80% of maximal activity; Arabidopsis thaliana [Hao 2018]

kcat/KM (1/mM/s):
- 0.32 L-aspartate pH 8.0, 20°C; Arabidopsis thaliana [Hao 2018]

References:
[Seifert 1990] Seifert, J.; Kunz, N.; Flachmann, R.; Laufer, A.; Jany, K.D.; Gassen, H.G. Expression of the E. coli nadB gene and characterization of the gene product L-aspartate oxidase (1990), Biol. Chem. Hoppe-Seyler, 371, 239-248.
[Flachmann 1988] Flachmann, R.; Kunz, N.; Seifert, J.; Gutlich, M.; Wientjes, F.J.; Lไufer, A.; Gassen, H.G. Molecular biology of pyridine nucleotide biosynthesis in Escherichia coli. Cloning and characterization of quinolinate synthesis genes nadA and nadB (1988), Eur. J. Biochem., 175, 221-229.
[Tedeschi 1996] Tedeschi, G.; Negri, A.; Mortarino, M.; Ceciliani, F.; Simonic, T.; Faotto, L.; Ronchi, S. L-Aspartate oxidase from Escherichia coli. II. Interaction with C4 dicarboxylic acids and identification of a novel L-aspartate:fumarate oxidoreductase activity (1996), Eur. J. Biochem., 239, 427-433.
[Tedeschi 2001] Tedeschi, G.; Ronchi, S.; Simonic, T.; Treu, C.; Mattevi, A.; Negri, A. Probing the active site of L-aspartate oxidase by site-directed mutagenesis: Role of basic residues in fumarate reduction (2001), Biochemistry, 40, 4738-4744.
[Bossi 2002] Bossi, R.T.; Negri, A.; Tedeschi, G.; Mettevi, A. Structure of FAD-bound L-aspartate oxidase: Insight into substrate specificity and catalysis (2002), Biochemistry, 41, 3018-3024.
[Mortarino 1996] Mortarino, M.; Negri, A.; Tedeschi, G.; Simonic, T.; Duga, S.; Gassen, H.G.; Ronchi, S. L-aspartate oxidase from Escherichia coli. I. Characterization of coenzyme binding and product inhibition (1996), Eur. J. Biochem., 239, 418-426.
[Sakuraba 2002] Sakuraba, H.; Satomura, T.; Kawakami, R.; Yamamoto, S.; Kawarabayasi, Y.; Kikuchi, H.; Ohshima, T. L-Aspartate oxidase is present in the anaerobic hyperthermophilic archaeon Pyrococcus horikoshii OT-3: characteristics and role in the de novo biosynthesis of nicotinamide adenine dinucleotide proposed by genome sequencing (2002), Extremophiles, 6, 275-281.
[Katoh 2006] Katoh, A.; Uenohara, K.; Akita, M.; Hashimoto, T. Early steps in the biosynthesis of NAD in Arabidopsis start with aspartate and occur in the plastid (2006), Plant Physiol., 141, 851-857.
[Sakuraba 2008] Sakuraba, H.; Yoneda, K.; Asai, I.; Tsuge, H.; Katunuma, N.; Ohshima, T. Structure of L-aspartate oxidase from the hyperthermophilic archaeon Sulfolobus tokodaii (2008), Biochim. Biophys. Acta, 1784, 563-571.
[Marinoni 2008] Marinoni, I.; Nonnis, S.; Monteferrante, C.; Heathcote, P.; Haertig, E.; Boettger, L.H.; Trautwein, A.X.; Negri, A.; Albertini, A.M.; Tedeschi, G. Characterization of L-aspartate oxidase and quinolinate synthase from Bacillus subtilis (2008), FEBS J., 275, 5090-5107.
[Tedeschi 2010] Tedeschi, G.; Nonnis, S.; Strumbo, B.; Cruciani, G.; Carosati, E.; Negri, A. On the catalytic role of the active site residue E121 of E. coli L-aspartate oxidase (2010), Biochimie, 92, 1335-1342.
[Bifulco 2013] Bifulco, D.; Pollegioni, L.; Tessaro, D.; Servi, S.; Molla, G. A thermostable L-aspartate oxidase: a new tool for biotechnological applications (2013), Appl. Microbiol. Biotechnol., 97, 7285-7295.
[Leese 2013] Leese, C.; Fotheringham, I.; Escalettes, F.; Speight, R.; Grogan, G. Cloning, expression, characterisation and mutational analysis of L-aspartate oxidase from Pseudomonas putida (2013), J. Mol. Catal. B, 85-86, 17-22.
[Macho 2012] Macho, A.; Boutrot, F.; Rathjen, J.; Zipfel, C. Aspartate oxidase plays an important role in Arabidopsis stomatal immunity (2012), Plant Physiol., 159, 1845-1856.
[D'Arrigo 2015] D'Arrigo, P.; Allegretti, C.; Fiorati, A.; Piubelli, L.; Rosini, E.; Tessaro, D.; Valentino, M.; Pollegioni, L. Immobilization of L-aspartate oxidase from Sulfolobus tokodaii as a biocatalyst for resolution of aspartate solutions (2015), Catal. Sci. Technol., 5, 1106-1114 .
[Armenia 2017] Armenia, I.; Balzaretti, R.; Pirrone, C.; Allegretti, C.; DArrigo, P.; Valentino, M.; Gornati, R.; Bernardini, G.; Pollegioni, L. L-aspartate oxidase magnetic nanoparticles synthesis, characterization and L-aspartate bioconversion (2017), RSC Adv., 7, 21136-21143 .
[BRENDA reference 764137] BRENDA reference 764137 
[Washio 2018] Washio, T.; Oikawa, T. Thermostable and highly specific L-aspartate oxidase from Thermococcus litoralis DSM 5473 cloning, overexpression, and enzymological properties (2018), Extremophiles, 22, 59-71 .
[Zhu 2021] Zhu, F.; Pena, M.; Bennett, G.N. Metabolic engineering of Escherichia coli for quinolinic acid production by assembling L-aspartate oxidase and quinolinate synthase as an enzyme complex (2021), Metab. Eng., 67, 164-172 .
[Hao 2018] Hao, J.; Petriacq, P.; de Bont, L.; Hodges, M.; Gakiere, B. Characterization of L-aspartate oxidase from Arabidopsis thaliana (2018), Plant Sci., 271, 133-142 .